Events in order:
1. Molecular initiating event: Inhibition, Na+/I- symporter (NIS) [molecular level]
2. Key event: Altered, Neuroanatomy [organ level]
3. Key event: Thyroid hormone synthesis, Decreased [cellular level]
4. Key event: Altered, Neurophysiology [organ level]
5. Key event: Thyroxine (T4) in serum, Decreased [tissue level]
6. Key event: Thyroxine (T4) in neuronal tissue, Decreased [organ level]
7. Adverse outcome: Cognitive function, decreased [individual level]

Causal links:
- Inhibition, Na+/I- symporter (NIS) -> Thyroid hormone synthesis, Decreased (adjacent, evidence high, quantitative understanding moderate)
- Altered, Neuroanatomy -> Altered, Neurophysiology (adjacent, evidence moderate, quantitative understanding low)
- Thyroid hormone synthesis, Decreased -> Thyroxine (T4) in serum, Decreased (adjacent, evidence high, quantitative understanding moderate)
- Altered, Neurophysiology -> Cognitive function, decreased (adjacent, evidence moderate, quantitative understanding low)
- Thyroxine (T4) in serum, Decreased -> Thyroxine (T4) in neuronal tissue, Decreased (adjacent, evidence moderate, quantitative understanding low)
- Thyroxine (T4) in serum, Decreased -> Cognitive function, decreased (non-adjacent, evidence high, quantitative understanding moderate)

Taxa (evidence): Rattus sp. (high), human (high)
Life stages: Foetal (high), Perinatal (high)
Sex: Male (high), Female (high)

Name: XX Inhibition of Sodium Iodide Symporter and Subsequent Adverse Neurodevelopmental Outcomes in Mammals
Adverse outcome pathway 65, AOP-Wiki. Short name: NIS and Neurodevelopment

Evidence for chemical initiation (Inhibition, Na+/I- symporter (NIS)):
Thyroid Disrupting Chemicals (TDCs) are defined as the xenobiotics that interfere with the thyroid axis with different outcomes for the organism. A very well-studied mechanism of action of the TDCs is the reduction of the circulating levels of THs by inhibiting hormone synthesis in the thyroid gland. For example, perchlorate is a very potent inhibitor of iodide uptake through the sodium/iodide symporter (Tonacchera et al., 2004). Perchlorate has been detected in human breast milk ranging from 1.4 to 92.2 mg μl–1 (10.5 μg l–1 mean) in 18 US states (Kirk et al. 2005), and 1.3 to 411 μg l–1 (9.1 μg l–1 median) in the Boston area, United States (Pearce et al. 2007). Perchlorate has also been detected in human colostrum of 46 women in the Boston area (from < 0.05 to 187.2 μmol l–1 (Leung et al. 2009)). The mechanism of perchlorate action is quite simple, as it is believed to be mediated only by the NIS inhibition (Dohan et al., 2007; Wolff, 1998). Additionally, thiocyanate and nitrate are two known inhibitors that have been found to reduce circulating TH levels (Blount et al., 2006; Steinhaus et al., 2007), but they are both less potent than perchlorate (Tonacchera et al., 2004). However, there are also contradictory results from other studies that showed no correlation between thyroid parameters and perchlorate levels in humans (Pearce et al., 2010; Amitai et al., 2007; Tellez et al., 2005).
Co-occurrence of perchlorate, nitrate, and thiocyanate can alter thyroid function in pregnant women. Horton et al. (2015) have shown positive associations between the weighted sum of urinary concentrations of these three analytes and increased TSH, with perchlorate showing the largest weight in the index. Interestingly, De Groef et al. 2006 showed that nitrate and thiocyanate, acquired through drinking water or food, account for a much larger proportion of iodine uptake inhibition than perchlorate, suggesting that NIS inhibition and any potential downstream effect by perchlorate are highly dependent on the presence of other environmental NIS inhibitors and iodine intake itself (Leung et al., 2010). In particular, Tonacchera et al. (2004) showed that the relative potency of perchlorate to inhibit radioactive I− uptake by NIS is 15, 30 and 240 times that of thiocyanate, iodide, and nitrate respectively on a molar concentration basis. These data are in line with earlier studies in rats (Alexander and Wolff, 1996; Greer et al. 1966). Contradictory findings in these studies may therefore be a result of the confounding mixtures in the environment, masking the primary effect of perchlorate.
Decreased iodine intake can decrease TH production, and therefore exposure to perchlorate might be particularly detrimental in iodine-deficient individuals (Leung et al. 2010). Moreover, biologically based dose-response modeling of the relationships among iodide status (e.g., dietary iodine levels), perchlorate dose, and TH production in pregnant women has shown that iodide intake has a profound effect on the likelihood that exposure to goitrogens will produce hypothyroxinemia (Lewandowski et al. 2015).
During pregnancy TH requirements increase, particularly during the first trimester (Alexander et al. 2004; Leung et al. 2010), due to higher concentrations of thyroxine-binding globulin, placental T4 inner-ring deiodination leading to the inactive reverse T3 (rT3), and transfer of small amounts of T4 to the foetus (during the first trimester foetal thyroid function is absent). Moreover, glomerular filtration rate and clearance of proteins and other molecules are both increased during pregnancy, possibly causing increased renal iodide clearance and a decreased of circulating plasma iodine (Glinoer, 1997). Thus, even though the foetal thyroid can trap iodide by about 12 week of gestation (Fisher and Klein, 1981), high concentrations of maternal perchlorate may potentially decrease thyroidal iodine available to the foetus by inhibiting placental NIS (Leung et al. 2010).
Consequences of TH deficiency depend on the developmental timing of the deficiency (Zoeller and Rovet, 2004). For instance, if the TH deficiency occurs during early pregnancy, offspring show visual attention, visual processing and gross motor skills deficits, while if it occurs later, offspring may show subnormal visual and visuospatial skills, along with slower response speeds and motor deficits. If TH insufficiency occurs after birth, language and memory skills are most predominantly affected (Zoeller and Rovet, 2004).
Along this line, age and developmental stage are crucial in determining sensitivity to NIS inhibitors (e.g., perchlorate, thiocyanate, and nitrate). In this regard, McMullen et al. (2017) have shown that adolescent boys and girls, more than adults, represent vulnerable subpopulations to NIS symporter inhibitors. Altogether these studies indicate that age, gender, developmental stage, and dietary iodine levels can affect the impact of NIS inhibitors.
Finally, ten more small simple-structured molecules were identified in a large screening study (Lecat-Guillet et al., 2008b) that could block iodide uptake by specifically disrupting NIS in a dose-dependent manner. These molecules were named Iodide Transport Blockers (ITBs). There are few organic molecules that lead to NIS inhibition but no direct interaction with NIS has been determined (Gerard et al., 1994; Kaminsky et al., 1991). Up to date, only dysidenin, a toxin isolated from the marine sponge Dysidea herbacea, has been reported to specifically inhibit NIS (Van Sande et al., 2003). Finally, the aryltrifluoroborates were found to inhibit iodide uptake with an IC50 value of 0.4 μM on rat-derived thyroid cells (Lecat-Guillet et al., 2008a). The biological activity is rationalized by the presence of the BF3− ion as a minimal binding motif for substrate recognition at the iodide binding site.
It has been also shown that many anions, such as ClO3-, SCN-, NO3-, ReO4-, TcO4- and in a lower extent Br- and BF4-, are also acting as NIS substrates and they enter the cell by the same transporter mechanism (Van Sande et al., 2003). It has been also shown that ClO4- is transferred by NIS with high affinity and is considered as one of its most potent inhibitors (Dohan et al., 2007). Most recently, the aryltrifluoroborates were also shown to inhibit NIS function (Lecat-Guillet et al., 2008a). A library of 17,020 compounds was tested by a radioactive screening method with high specificity using transfected mammalian cells (Lecat-Guillet et al., 2008b; 2007) for NIS inhibition evaluation. Further studies with the most powerful inhibitors showed a high diversity in their structure and mode of action (Lindenthal et al., 2009).

Regulatory relevance (Cognitive function, decreased):
A prime example of impairments in cognitive function as the adverse outcome for regulatory action is developmental lead exposure and IQ function in children (Bellinger, 2012). In addition, testing for the impact of chemical exposures on cognitive function, often including spatially-mediated behaviors, is an integral part of both EPA and OECD developmental neurotoxicity guidelines (USEPA, 1998; OECD, 2007).